MNXR158244: Lipoprotein Lipase

Reaction: 1-Acylglycerol-VLDL-Pool + Fatty-Acid-VLDL-Pool = 1,2-Diacylglycerol-VLDL-Pool + H2O
Not balanced or not checked.
Compounds:
- 1-Acylglycerol-VLDL-Pool (MNXM1089014; biggM:M00510), C4H7O4*, charge 0, SMILES [*]C(=O)OCC(O)CO
- Fatty-Acid-VLDL-Pool (MNXM1089015; biggM:M01820), CHO2*, charge 0, SMILES [*]C(=O)O
- 1,2-Diacylglycerol-VLDL-Pool (MNXM1108363; biggM:M00241), C5H6O5*2, charge 0, SMILES [*]C(=O)OC[C@H](CO)OC([*])=O
- H2O (WATER; mnx:WATER), H2O, charge 0, SMILES [H]O[H]

The same reaction in each source database:
- BiGG HMR_0008 (Lipoprotein Lipase): Fatty-Acid-VLDL-Pool + 1-Acylglycerol-VLDL-Pool = H2O H2O + 1,2-Diacylglycerol-VLDL-Pool
